L-arginine degradation via AST pathway in Erwinia tasmaniensis (strain DSM 17950 / CFBP 7177 / CIP 109463 / NCPPB 4357 / Et1/99)

Class: Amino-acid degradation

Sub-pathway: L-glutamate and succinate from L-arginine
Step 2 of 5: N-succinylarginine dihydrolase, gene astB (ETA_18560), UniProt B2VEK6, EC 3.5.3.23
  N(2)-succinyl-L-arginine + 2 H2O + 2 H(+) = N(2)-succinyl-L-ornithine + 2 NH4(+) + CO2 [RHEA:19533]
  Evidence for the pathway: by sequence model
Step 4 of 5: N-succinylglutamate 5-semialdehyde dehydrogenase, gene astD (ETA_18570), UniProt B2VJX8, EC 1.2.1.71
  N-succinyl-L-glutamate 5-semialdehyde + NAD(+) + H2O = N-succinyl-L-glutamate + NADH + 2 H(+) [RHEA:10812]
  Function: Catalyzes the NAD-dependent reduction of succinylglutamate semialdehyde into succinylglutamate.
  Evidence for the pathway: by sequence model
Step 5 of 5: Succinylglutamate desuccinylase, gene astE (ETA_18550), UniProt B2VEK5, EC 3.5.1.96
  N-succinyl-L-glutamate + H2O = L-glutamate + succinate [RHEA:15169]
  Cofactors: Zn(2+)
  Function: Transforms N(2)-succinylglutamate into succinate and glutamate.
  Evidence for the pathway: by sequence model
